RHEA:68208: (7Z,10Z,13Z)-hexadecatrienoyl-CoA + 1,2-dihexanoylglycerol = 1,2-dihexanoyl-3-(7Z,10Z,13Z-hexadecatrienoyl)-glycerol + CoA

Left side:
- (7Z,10Z,13Z)-hexadecatrienoyl-CoA [(7Z,10Z,13Z)-hexadecatrienoyl-CoA(4−)]: CHEBI:177091; formula C37H56N7O17P3S, charge -4; SMILES CC/C=C\C/C=C\C/C=C\CCCCCC(=O)SCCNC(=O)CCNC(=O)[C@H](O)C(C)(C)COP(=O)([O-])OP(=O)([O-])OC[C@H]1O[C@@H](n2cnc3c(N)ncnc32)[C@H](O)[C@@H]1OP(=O)([O-])[O-]
- 1,2-dihexanoylglycerol: CHEBI:177077; formula C15H28O5, charge 0; SMILES CCCCCC(=O)OCC(CO)OC(=O)CCCCC
Right side:
- 1,2-dihexanoyl-3-(7Z,10Z,13Z-hexadecatrienoyl)-glycerol [1,2-dicaproyl-3-(7Z,10Z,13Z-hexadecatrienoyl)-glycerol]: CHEBI:177083; formula C31H52O6, charge 0; SMILES CC/C=C\C/C=C\C/C=C\CCCCCC(=O)OCC(COC(=O)CCCCC)OC(=O)CCCCC
- CoA [coenzyme A(4−)]: CHEBI:57287; formula C21H32N7O16P3S, charge -4; SMILES CC(C)(COP(=O)([O-])OP(=O)([O-])OC[C@H]1O[C@@H](n2cnc3c(N)ncnc32)[C@H](O)[C@@H]1OP(=O)([O-])[O-])[C@@H](O)C(=O)NCCC(=O)NCCS
Reaction SMILES (left to right): CC/C=C\C/C=C\C/C=C\CCCCCC(=O)SCCNC(=O)CCNC(=O)[C@H](O)C(C)(C)COP(=O)([O-])OP(=O)([O-])OC[C@H]1O[C@@H](N2C=NC3=C2N=CN=C3N)[C@H](O)[C@@H]1OP(=O)([O-])[O-].CCCCCC(=O)OCC(CO)OC(=O)CCCCC>>CC/C=C\C/C=C\C/C=C\CCCCCC(=O)OCC(COC(=O)CCCCC)OC(=O)CCCCC.CC(C)(COP(=O)([O-])OP(=O)([O-])OC[C@H]1O[C@@H](N2C=NC3=C2N=CN=C3N)[C@H](O)[C@@H]1OP(=O)([O-])[O-])[C@@H](O)C(=O)NCCC(=O)NCCS
Status: approved, chemically balanced.
Specific form of: a 1,2-diacylglycerol + a fatty acyl-CoA = a triacylglycerol + CoA (RHEA:68120)

Enzymes curated in Swiss-Prot (2 proteins, 1 organisms):
- Arabidopsis thaliana (Mouse-ear cress): PES2, Phytyl ester synthase 2, chloroplastic (Q9LW26; physiological direction left-to-right; experimental; PMID:22623494); PES1, Phytyl ester synthase 1, chloroplastic (Q9ZVN2; physiological direction left-to-right; experimental; PMID:22623494)

Literature: PMID:22623494
